Schematic diagram of proposed mechanisms of DHA-induced autophagy
Dihydroartemisinin Induces Endothelial Cell Autophagy through Suppression of the Akt/mTOR Pathway. Jing Liu, et al. J Cancer. 2019;10(24):6057-6064. PMC6856569, F6

Schematic diagram of proposed mechanisms of DHA-induced autophagy. DHA suppresses Akt activity and its downstream mTOR signaling pathway. MTOR inhibits the formation of phagophore, which initiates autophagy by expanding to an autophagosome. During the expansion from phagophore to autophagosome, cytoplasmic LC3-I is conjugated with phosphatidyl ethanolamine (PE) and is changed into LC3-II. LC3-II is recruited to the membrane of phagophore and autophagosome, and then autophagy is induced.
